A compound

## Properties
* Formula: C19H19N7O6
* Exact mass: 441.1397
* Mol weight: 441.40

## Reactions
* Tetrahydrofolate + 2 NAD+ <=> this compound + 2 NADH + 2 H+ (R00937, EC 1.5.1.3)
* Tetrahydrofolate + 2 NADP+ <=> this compound + 2 NADPH + 2 H+ (R00940, EC 1.5.1.3)
* Dihydrofolate + NAD+ <=> this compound + NADH + H+ (R02235, EC 1.5.1.3)
* Dihydrofolate + NADP+ <=> this compound + NADPH + H+ (R02236, EC 1.5.1.3)

## Pathways
* One carbon pool by folate (map00670)
* Folate biosynthesis (map00790)
* Biosynthesis of phenylpropanoids (map01061)
* Metabolic pathways (map01100)
* Biosynthesis of cofactors (map01240)
* Antifolate resistance (map01523)
* Bile secretion (map04976)
* Vitamin digestion and absorption (map04977)
* Folate transport and metabolism (map04981)
* Prostate cancer (map05215)

## Classification
* Compounds with biological roles > Vitamins and cofactors > Vitamins > Water-soluble vitamins

This compound is Folate.
KEGG compound C00504
Also called: Pteroylglutamic acid; Folic acid

## Comment
* Same as: D00070

## Cross-references
* CAS: 59-30-3
* PubChem: 3787
* ChEBI: 27470
* KNApSAcK: C00001539
* PDB-CCD: FOL[PDBj]
* NIKKAJI: J1.392G
